Pathway: GMP biosynthesis
Organism: Ruegeria sp. (strain TM1040) (Silicibacter sp.)

Class: Purine metabolism

Sub-pathway: GMP from XMP (L-Gln route)
Step 1 of 1: GMP synthase [glutamine-hydrolyzing], gene guaA (TM1040_1375), UniProt Q1GGV8, EC 6.3.5.2
  XMP + L-glutamine + ATP + H2O = GMP + L-glutamate + AMP + diphosphate + 2 H(+) [RHEA:11680]
  Evidence for the pathway: by sequence model
